Pathway figure: The primary metabolic pathway of mammalian gangliosides
Paper: Dietary Control of Ganglioside Expression in Mammalian Tissues. Tetsuya Okuda. Int J Mol Sci. 2020 Jan;21(1):177. PMC6981639, F1
Automatic matches of the figure's words to Homo sapiens gene names (unchecked): UGCG, B4GALT5, ST3GAL5, ST8SIA1, B3GNT5, B4GALNT1, A4GALT, B3GALT4, ST3GAL2, ST3, GM2A, ST8SIA5

Caption: Schematic illustration of the primary metabolic pathway of mammalian gangliosides. Genes encoding proteins involved in ganglioside synthesis and degradation are shown in italics. Solid-line arrows indicate synthetic pathway. Dotted-line arrows indicate degradation pathway.
